Ibuprofen
Homo sapiens, Comparative Toxicogenomics Database, MeSH D007052

Ibuprofen results in increased expression of mRNA:
- ABCG1, ABHD4, ACSL1, AIFM2, ALDOA, ANGPTL4, ARFGEF2, ASNS, ATXN1, BCAT2, CCNE2, DHX37, DNAJB2, DPP9, DUSP22, DUSP5, ELF4, ELK4, ENO1, EPRS1, FABP4, FAM89A, GBE1, GCNT3, GDF15, GOT1, GPAT3, IARS1, IDS, INSIG1, LARS1, MTFP1, NAMPT, NFE2L2, PANK1, PCLO, PDK4, PLAAT2, PLIN2, PPP1R15A, RRP12, RSL1D1, RSRC2, SFN, SH3TC1, SIK1, SLC16A6, SLC1A4, SLC1A7, SLC2A1, SLC3A2, SLC6A9, SLC7A1, SLC7A11, SLC7A5, SRXN1, STRBP, TFE3, TPD52L1, VARS1, WDR81, YARS1, ZMAT3 (PMID 25596134)
- ADAMTS8, CCL2, F3, FOSB, IL1A, IL6, MAL, MTA2, MXD1, SOD2, TNC (PMID 17070997)
- PGAM1, PLEC, PRDX2, TPI1 (PMID 18351690)
- GCLC, GCLM (PMID 11909699)
- MMP1, MMP3 (PMID 16580899)
- HPGD (PMID 19501039)
- HSPA7 (PMID 10328874)
- NGFR (PMID 17447067)
- PTGS2 (PMID 16678543)
- SAT1 (PMID 16262603)
- TET1 (PMID 29665328)

Ibuprofen results in decreased expression of mRNA:
- ADCY1, AK4, AMBP, CDK6, CMBL, COCH, CTSC, CYP1A2, MIMS2, FAS, H1-2, HSPA5, LAMA3, NEDD9, NR3C1, NUAK1, PDLIM1, PRKAB2, RARA, RXRA, SLCO2B1, SORL1, SULF2, TNFAIP8, TP53INP1, VWCE (PMID 25596134)
- ANXA9, FABP4, INSM1, LTBR, LY9, PYY (PMID 17070997)
- DNMT3A, POU5F1 (PMID 29665328)
- BACE1 (PMID 14586007)
- CYP19A1 (PMID 15964185)
- FASN (PMID 18351690)
- ICAM1 (PMID 17931847)
- TNFRSF21 (PMID 11753679)

Ibuprofen affects the expression of mRNA:
- ALOX12B, ALOXE3, ANXA1, ANXA3, C3, CACNA2D3, CDH3, CDSN, CEACAM1, CLU, COL11A1, CX3CL1, DEFB4A, DSC1, EPHB6, FRZB, HPGD, IGHG3, IGKC, IGKV1-5, IGLC1, IGLJ3, ITGBL1, MAPRE2, NOS1, NQO1, PLA2G2A, PML, PTGER3, SOCS3, TMPRSS4 (PMID 17070997)

Ibuprofen results in decreased activity of protein:
- SLC22A1, SLC22A11, SLC22A6, SLC22A7, SLC22A9 (PMID 12388633)
- AKR1C1, AKR1C2, AKR1C3 (PMID 19010312)
- BACE1 (PMID 14586007)
- CHUK (PMID 10602496)
- CYP19A1 (PMID 15964185)
- CYP4A11 (PMID 37499995)
- PTGS1 (PMID 16141368)
- PTGS2 (PMID 17164136)
- SLC5A8 (PMID 15090606)
- SULT1E1 (PMID 17073578)

Ibuprofen affects the expression of protein:
- ANXA2, DDX1, ENO1, FASN, LDHB, LGALS1, PGAM1, PLEC, PPIA, PRDX2, PRDX6, RAN, TPI1 (PMID 18351690)

Ibuprofen results in increased expression of protein:
- CD36 (PMID 12664607)
- ELAVL1 (PMID 18056468)
- GDF15 (PMID 15555568)
- HSPA1A (PMID 16239242)
- IL6 (PMID 17070997)
- NGFR (PMID 17409433)
- THBS1 (PMID 18261746)
- TNF (PMID 15263833)

Ibuprofen affects the activity of protein:
- ATF4, HIF1A, NFE2L2, PPARG, TP53, XBP1 (PMID 25596134)
- PTGR1 (PMID 25619643)

Ibuprofen results in decreased expression of protein:
- EPAS1, HIF1A, SLC2A1 (PMID 12912967)
- TNFRSF21 (PMID 11753679)

Ibuprofen affects the cleavage of protein:
- APP (PMID 11700559)
- ERBB4 (PMID 12777371)

Ibuprofen results in increased activity of protein:
- HPGD (PMID 19501039)
- HSF1 (PMID 10328874)

Ibuprofen affects the localization of protein:
- HSPA1A (PMID 16239242)
- HSPA8 (PMID 14706622)

Ibuprofen results in decreased secretion of protein:
- IL1RN (PMID 12169827)
- VEGFA (PMID 12912967)

Ibuprofen results in decreased expression of protein mutant form:
- APP (PMID 15817521)

Ibuprofen results in increased phosphorylation of protein:
- EIF4E (PMID 18056468)

Ibuprofen analog results in decreased activity of protein:
- PTGS1 (PMID 16141368)

Ibuprofen results in decreased activity of protein mutant form:
- PTGS2 (PMID 22245433)

Ibuprofen analog binds to protein:
- SLC15A1 (PMID 21147219)

Interactions in context:
- Ibuprofen inhibits the reaction [Fenoprofen binds to ALB protein] (PMID 9470966)
- AMACR gene SNP affects the susceptibility to Ibuprofen (PMID 17680641)
- AMACR protein results in increased metabolism of and results in increased activity of Ibuprofen (PMID 17680641)
- AMACR protein results in increased metabolism of Ibuprofen (PMID 17684125)
- Ibuprofen inhibits the reaction [[IFNG protein co-treated with IL1B protein] results in increased metabolism of and results in increased secretion of APP protein alternative form] (PMID 14586007)
- Ibuprofen inhibits the reaction [[IFNG protein co-treated with TNF protein] results in increased metabolism of and results in increased secretion of APP protein alternative form] (PMID 14586007)
- GW0072 inhibits the reaction [Ibuprofen inhibits the reaction [[IFNG protein co-treated with TNF protein] results in increased expression of BACE1 mRNA]] (PMID 14586007)
- Ibuprofen inhibits the reaction [[IFNG protein co-treated with TNF protein] results in increased expression of and results in increased activity of BACE1 protein] (PMID 14586007)
- Ibuprofen inhibits the reaction [[IFNG protein co-treated with TNF protein] results in increased expression of BACE1 mRNA] (PMID 14586007)
- calyculin A inhibits the reaction [[Ibuprofen co-treated with epigallocatechin gallate] results in decreased expression of BCL2L1 mRNA alternative form] (PMID 18348186)
- calyculin A inhibits the reaction [[Ibuprofen co-treated with epigallocatechin gallate] results in increased expression of BCL2L1 mRNA alternative form] (PMID 18348186)
- [Ibuprofen co-treated with epigallocatechin gallate] results in decreased expression of BCL2L1 mRNA alternative form (PMID 18348186)
- [Ibuprofen co-treated with epigallocatechin gallate] results in increased expression of BCL2L1 mRNA alternative form (PMID 18348186)
- tautomycin inhibits the reaction [[Ibuprofen co-treated with epigallocatechin gallate] results in decreased expression of BCL2L1 mRNA alternative form] (PMID 18348186)
- tautomycin inhibits the reaction [[Ibuprofen co-treated with epigallocatechin gallate] results in increased expression of BCL2L1 mRNA alternative form] (PMID 18348186)
- Ibuprofen inhibits the reaction [IL1A protein results in increased secretion of CCL2 protein] (PMID 11230753)
- Ibuprofen inhibits the reaction [Lipopolysaccharides results in increased expression of CCL3 protein] (PMID 15263833)
- Ibuprofen inhibits the reaction [TNF protein results in increased expression of CCND1 protein] (PMID 15489888)
- Ibuprofen inhibits the reaction [TNF protein results in increased activity of CHUK protein] (PMID 15489888)
- Ibuprofen results in decreased activity of [TNF protein results in increased activity of CHUK protein] (PMID 10602496)
- Ibuprofen analog inhibits the reaction [3-(2-hydroxy-4-(1,1-dimethylheptyl)phenyl)-4-(3-hydroxypropyl)cyclohexanol binds to CNR2 protein] (PMID 17397826)
- Ibuprofen inhibits the reaction [Lipopolysaccharides results in increased expression of CXCL10 protein] (PMID 19020770)
- CYP2C8 gene polymorphism affects the metabolism of Ibuprofen (PMID 15606441)
- CYP2C8 gene polymorphism results in decreased metabolism of Ibuprofen (PMID 15289789)
- CYP2C8 gene polymorphism results in increased metabolism of Ibuprofen (PMID 18694831)
- CYP2C9 gene polymorphism results in decreased metabolism of Ibuprofen (PMID 15289789, 18694831)
- CYP2C9 polymorphism affects the metabolism of Ibuprofen (PMID 37406757)
- CYP2C9 protein affects the susceptibility to Ibuprofen (PMID 25578229)
- CYP2C9 protein binds to Ibuprofen (PMID 15039296)
- CYP2C9 protein polymorphism affects the metabolism of Ibuprofen (PMID 12152005)
- CYP2C9 protein results in increased metabolism of Ibuprofen (PMID 12464242, 17681167)
- Ibuprofen inhibits the reaction [CYP2C9 protein affects the metabolism of Diclofenac] (PMID 16081671)
- Ibuprofen inhibits the reaction [EGF protein results in increased activity of MMP9 protein] (PMID 16340751)
- Ibuprofen inhibits the reaction [EGF protein results in increased expression of MMP9 mRNA] (PMID 16340751)
- Ibuprofen inhibits the reaction [EGF protein results in increased expression of PLAU mRNA] (PMID 16340751)
- MAPK14 protein promotes the reaction [Ibuprofen results in increased phosphorylation of EIF4E protein] (PMID 18056468)
- ELAVL1 protein promotes the reaction [Ibuprofen results in increased expression of NGFR protein] (PMID 18056468)
- Ibuprofen promotes the reaction [ELAVL1 protein binds to NGFR mRNA] (PMID 18056468)
- 4-(4-fluorophenyl)-2-(4-hydroxyphenyl)-5-(4-pyridyl)imidazole inhibits the reaction [Ibuprofen results in increased expression of GDF15 protein] (PMID 21097678)
- MAPK14 protein promotes the reaction [Ibuprofen results in increased expression of GDF15 protein] (PMID 21097678)
- NGFR protein promotes the reaction [Ibuprofen results in increased expression of GDF15 protein] (PMID 21097678)
- Ibuprofen inhibits the reaction [HMGB1 protein results in increased expression of PTGS2 protein] (PMID 34755645)
- Ibuprofen inhibits the reaction [HMGB1 protein results in increased phosphorylation of MAPK1 protein] (PMID 34755645)
- Ibuprofen inhibits the reaction [HMGB1 protein results in increased phosphorylation of MAPK3 protein] (PMID 34755645)
- Ibuprofen inhibits the reaction [TNF protein results in increased expression of ICAM1 protein] (PMID 16769766)
- Ibuprofen inhibits the reaction [Lipopolysaccharides results in increased expression of IL10 protein] (PMID 19020770)
- Ibuprofen inhibits the reaction [IL1B protein results in increased abundance of Cyclic AMP] (PMID 17709599)
- Ibuprofen inhibits the reaction [IL1B protein results in increased activity of PTGS2 protein] (PMID 15705740)
- Ibuprofen inhibits the reaction [Lipopolysaccharides results in increased secretion of IL1B protein] (PMID 9890559)
- tert-Butylhydroperoxide inhibits the reaction [Ibuprofen inhibits the reaction [IL1B protein results in increased activity of PTGS2 protein]] (PMID 15705740)
- Ibuprofen promotes the reaction [Cholesterol, LDL binds to LDLR protein] (PMID 10395027)
- Ibuprofen promotes the reaction [[Cholesterol, LDL binds to LDLR protein] which results in increased degradation of Cholesterol, LDL] (PMID 10395027)
- LTA gene SNP affects the susceptibility to Ibuprofen (PMID 16931544)
- MAPK11 protein promotes the reaction [Ibuprofen results in increased expression of NGFR protein] (PMID 18056468)
- MAPK14 protein promotes the reaction [Ibuprofen results in increased expression of NGFR protein] (PMID 18056468)
- Ibuprofen results in increased phosphorylation of and results in increased activity of MAPKAPK2 protein (PMID 18056468)
- MAPKAPK2 protein promotes the reaction [Ibuprofen results in increased expression of NGFR protein] (PMID 18056468)
- MAPKAPK3 protein promotes the reaction [Ibuprofen results in increased expression of NGFR protein] (PMID 18056468)
- calyculin A inhibits the reaction [[Ibuprofen co-treated with epigallocatechin gallate] results in decreased expression of MCL1 mRNA alternative form] (PMID 18348186)
- calyculin A inhibits the reaction [[Ibuprofen co-treated with epigallocatechin gallate] results in increased expression of MCL1 mRNA alternative form] (PMID 18348186)
- [Ibuprofen co-treated with epigallocatechin gallate] results in decreased expression of MCL1 mRNA alternative form (PMID 18348186)
- [Ibuprofen co-treated with epigallocatechin gallate] results in increased expression of MCL1 mRNA alternative form (PMID 18348186)
- tautomycin inhibits the reaction [[Ibuprofen co-treated with epigallocatechin gallate] results in decreased expression of MCL1 mRNA alternative form] (PMID 18348186)
- tautomycin inhibits the reaction [[Ibuprofen co-treated with epigallocatechin gallate] results in increased expression of MCL1 mRNA alternative form] (PMID 18348186)
- Ibuprofen inhibits the reaction [TNF protein results in increased activity of NFKB1 protein] (PMID 15489888, 9890559)
- Ibuprofen inhibits the reaction [TNF protein results in increased activity of [NFKB1 protein binds to RELA protein]] (PMID 10602496, 15489888)
- Ibuprofen results in decreased activity of [NFKB1 protein binds to RELA protein] (PMID 10602496)
- Ibuprofen inhibits the reaction [TNF protein results in increased degradation of NFKBIA protein] (PMID 15489888, 9890559)
- 4-(4-fluorophenyl)-2-(4-hydroxyphenyl)-5-(4-pyridyl)imidazole inhibits the reaction [Ibuprofen results in increased expression of NGFR mRNA] (PMID 18056468)
- Ibuprofen results in increased stability of and results in increased expression of NGFR mRNA (PMID 18056468)
- Ibuprofen inhibits the reaction [N-(3-oxododecanoyl)homoserine lactone results in decreased expression of P2RY2 mRNA] (PMID 10496880)
- Ibuprofen inhibits the reaction [PABPN1 protein mutant form binds to PABPN1 protein mutant form] (PMID 16239242)
- Ibuprofen inhibits the reaction [PDGFA results in increased abundance of Dinoprostone] (PMID 19201774)
- Ibuprofen inhibits the reaction [PDGFA results in increased abundance of Epoprostenol] (PMID 19201774)
- Ibuprofen binds to and results in increased activity of PPARA protein (PMID 9013583)
- Ibuprofen binds to and results in increased activity of PPARG protein (PMID 9013583)
- [Ibuprofen co-treated with epigallocatechin gallate] results in increased expression of PPP1CA protein (PMID 18348186)
- Ibuprofen inhibits the reaction [PTGS2 protein affects the chemical synthesis of and affects the abundance of Dinoprostone] (PMID 18297109)
- Ibuprofen inhibits the reaction [PTGS2 protein results in increased metabolism of Arachidonic Acid] (PMID 18297109)
- Ibuprofen inhibits the reaction [PTGS2 protein results in increased metabolism of glyceryl 2-arachidonate] (PMID 18297109)
- Ibuprofen inhibits the reaction [TNF protein results in increased expression of PTGS2 protein] (PMID 15489888)
- PTGS2 gene SNP results in increased susceptibility to Ibuprofen (PMID 16678543)
- Ibuprofen inhibits the reaction [Lipopolysaccharides results in increased expression of RELA protein] (PMID 10328874)
- Ibuprofen inhibits the reaction [TNF protein results in increased activity of RELA protein] (PMID 15489888, 9890559)
- Ibuprofen inhibits the reaction [TNF protein results in increased expression of SELE protein] (PMID 16769766)
- Ibuprofen inhibits the reaction [SLC22A11 protein affects the transport of estrone sulfate] (PMID 10660625)
- SLC22A6 protein results in increased uptake of Ibuprofen (PMID 12388633)
- Ibuprofen inhibits the reaction [SLC22A7 protein results in increased transport of Tetracycline] (PMID 15901346)
- Ibuprofen inhibits the reaction [SLC22A8 protein affects the transport of estrone sulfate] (PMID 11306713)
- SLC22A9 protein results in increased uptake of Ibuprofen (PMID 12388633)
- Ibuprofen inhibits the reaction [Lipopolysaccharides results in increased expression of TNF protein] (PMID 10328874)
- Ibuprofen inhibits the reaction [Lipopolysaccharides results in increased secretion of TNF protein] (PMID 9890559)
- Ibuprofen inhibits the reaction [TNF protein results in increased expression of TNFRSF21 protein] (PMID 11753679)
- Ibuprofen inhibits the reaction [TNF protein results in increased expression of VCAM1 protein] (PMID 16769766)
- [Oxygen deficiency co-treated with Lipopolysaccharides] promotes the reaction [Ibuprofen results in increased expression of TNF protein] (PMID 15263833)
- UGT1A1 protein results in increased glucuronidation of Ibuprofen (PMID 15843492)
- UGT1A10 protein results in increased glucuronidation of Ibuprofen (PMID 15117964)
- UGT1A3 protein results in increased glucuronidation of Ibuprofen (PMID 15117964, 15843492)
- UGT1A7 protein results in increased glucuronidation of Ibuprofen (PMID 15117964)
- UGT1A8 protein results in increased glucuronidation of Ibuprofen (PMID 15117964)
- UGT1A9 protein results in increased glucuronidation of Ibuprofen (PMID 15843492)
- UGT2B15 protein results in increased glucuronidation of Ibuprofen (PMID 15843492)
- UGT2B4 protein results in increased glucuronidation of Ibuprofen (PMID 15843492)
- Ibuprofen inhibits the reaction [UGT2B7 protein results in increased chemical synthesis of aldosterone 18-glucuronide] (PMID 19740398)
- Ibuprofen inhibits the reaction [UGT2B7 protein results in increased glucuronidation of Aldosterone] (PMID 19740398)
- UGT2B7 protein alternative form results in increased glucuronidation of Ibuprofen (PMID 8423545)
- UGT2B7 protein results in increased glucuronidation of Ibuprofen (PMID 15843492, 8517101)

Effects on cell and tissue processes:
- Ibuprofen results in increased apoptotic DNA fragmentation, in HL-60 Cells (PMID 11583291)
- Ibuprofen promotes the reaction [epigallocatechin gallate results in increased apoptotic process], in Prostate, Cell Line, Tumor (PMID 18348186)
- Ibuprofen promotes the reaction [Oxygen deficiency results in decreased apoptotic process], in Neutrophils, Cells, Cultured (PMID 15263833)
- Ibuprofen results in increased apoptotic process, in Prostate, Cell Line, Tumor (PMID 12357301)
- Ibuprofen results in increased apoptotic process, in HL-60 Cells (PMID 11583291)
- Ibuprofen results in increased apoptotic process, in Melanocytes, Cell Line, Tumor (PMID 19438858)
- Ibuprofen results in increased cell aggregation, in Bronchi, Neuroendocrine Cells, Cell Line, Tumor, Spheroids, Cellular (PMID 33785417)
- Ibuprofen results in decreased cell chemotaxis, in Monocytes (PMID 6853143)
- Ibuprofen affects cell cycle, in Prostate, Cell Line, Tumor (PMID 12357301)
- Ibuprofen affects cell cycle, in HL-60 Cells (PMID 11583291)
- Ibuprofen inhibits the reaction [Thapsigargin results in increased cell death], in Neurons, Cell Line, Tumor (PMID 16388830)
- Ibuprofen inhibits the reaction [Tunicamycin results in increased cell death], in Neurons, Cell Line, Tumor (PMID 16388830)
- Ibuprofen promotes the reaction [epigallocatechin gallate results in decreased cell population proliferation], in Prostate, Cell Line, Tumor (PMID 18348186)
- Ibuprofen promotes the reaction [Troglitazone results in decreased cell population proliferation], in Lung, Cell Line, Tumor (PMID 19908241)
- Ibuprofen results in decreased cell population proliferation, in Lung, Cell Line, Tumor (PMID 19908241)
- Ibuprofen results in decreased cell population proliferation, in HL-60 Cells (PMID 11583291)
- Ibuprofen results in decreased cell population proliferation, in Intestine, Large, Cell Line, Tumor (PMID 15746067)
- Ibuprofen results in decreased cell population proliferation, in Umbilical Veins, Endothelial Cells, Cell Line (PMID 15746067)
- Ibuprofen results in decreased cell population proliferation, in Fetus, Germ Cells (PMID 29665328)
- Ibuprofen results in decreased cell population proliferation, in Fetus, Testis, Germ Cells (PMID 29665328)
- Ibuprofen results in decreased cell population proliferation, in Germ Cells, Cell Line, Tumor (PMID 29665328)
- Troglitazone promotes the reaction [Ibuprofen results in decreased cell population proliferation], in Lung, Cell Line, Tumor (PMID 19908241)
- Ibuprofen affects cellular calcium ion homeostasis, in Neurons, Cell Line, Tumor (PMID 34748853)
- [Ibuprofen affects cellular calcium ion homeostasis] which results in increased abundance of Calcium, in Neurons, Cell Line, Tumor (PMID 34748853)
- Ibuprofen results in decreased cellular metabolic process, in Neurons, Cell Line, Tumor (PMID 34748853)
- Ibuprofen results in decreased cellular response to cisplatin, in A549 Cells (PMID 33785417)
- Ibuprofen results in increased establishment of endothelial intestinal barrier, in Caco-2 Cells (PMID 34506768)
- [Ibuprofen results in increased establishment of endothelial intestinal barrier] which affects the transport of lucifer yellow, in Caco-2 Cells (PMID 34506768)
- Ibuprofen affects glutathione metabolic process, in Hepatocytes, Cell Line, Tumor (PMID 26921665)
- [Ibuprofen affects glutathione metabolic process] which results in decreased abundance of Glutathione, in Hepatocytes, Cell Line, Tumor (PMID 26921665)
- Ibuprofen results in increased histone H3-K27 trimethylation, in Germ Cells, Cell Line, Tumor (PMID 29665328)
- Ibuprofen results in increased negative regulation of ATP biosynthetic process, in Induced Pluripotent Stem Cells, Cell Line (PMID 33147516)
- Ibuprofen results in decreased positive regulation of ATP biosynthetic process, in Hepatocytes, Cell Line, Tumor (PMID 26921665)
- Ibuprofen inhibits the reaction [Methotrexate results in increased positive regulation of cell death], in Lung, Epithelial Cells, Cell Line, Tumor (PMID 23799623)
- Ibuprofen results in decreased positive regulation of mitochondrial membrane potential, in Hepatocytes, Cell Line, Tumor (PMID 26921665)
- Ibuprofen inhibits the reaction [[Mustard Gas results in increased prostaglandin biosynthetic process] which results in increased abundance of Dinoprostone], in Epidermis, Keratinocytes, Cell Line (PMID 31048000)
- Ibuprofen affects reactive oxygen species metabolic process, in Neurons, Cell Line, Tumor (PMID 34748853)
- [Ibuprofen affects reactive oxygen species metabolic process] which results in decreased abundance of Reactive Oxygen Species, in Neurons, Cell Line, Tumor (PMID 34748853)
- Ibuprofen inhibits the reaction [Hydrochlorothiazide results in decreased regulation of blood pressure], in Cardiovascular System (PMID 8227469)
- Ibuprofen results in increased regulation of blood pressure, in Cardiovascular System (PMID 18622250, 9773140)
- Ibuprofen inhibits the reaction [IL1B protein results in increased renal sodium excretion], in Urinary Tract (PMID 3136271)
